Organism: Homo sapiens

Ligands in cell-cell communication lists:
- CLCF1 (Cardiotrophin-like cytokine factor 1): listed by Qiao 2014
- F2 (Prothrombin): listed by Qiao 2014
- IL25 (Interleukin-25): listed by Qiao 2014
- PF4V1 (Platelet factor 4 variant): listed by Qiao 2014
- PPBP (Platelet basic protein): listed by Qiao 2014
- TTR (Transthyretin): listed by Qiao 2014

Receptor: NCOA3
Protein name: Nuclear receptor coactivator 3